A tailoring enzyme of natural product biosynthesis.

Organism: Penicillium crustosum (Blue mold fungus)

Reaction 1: hydroxylation. hydroxylation of prexylariolide D
  CCCCc1ccc(=O)oc1C => CCC[C@H](O)c1ccc(=O)oc1C
  reaction SMARTS: [#6]-[#6]-[#6]-[#6]-[#6]1:[#6](-[#6]):[#8]:[#6](=[#8]):[#6]:[#6]:1>>[#6]-[#6]-[#6]-[#6@@](-[#6]1:[#6](-[#6]):[#8]:[#6](=[#8]):[#6]:[#6]:1)/[#8]
  evidence: Heterologous expression; doi:10.3390/jof8050493

References: doi:10.3390/jof8050493

The enzyme is XilC, Cytochrome P450 (MITE MITE0000488; uniprot A0A9P5GH02, genpept KAF7517449.1).